Causal activity model. Organism: Danio rerio.

1. protein homodimerization activity, enabled by guca1ab.1 [physical interaction: PMID 38662574]
2. calcium sensitive guanylate cyclase activator activity, enabled by guca1ab.1 [direct assay: PMID 38662574]

Gene products: guca1ab.1

Model: guanylate cyclase activator activity enabled by guca1ab.1 Drer